Operon: plsB
Species: Escherichia coli K-12 MG1655
Database: RegulonDB 14.5
Location: 4254043-4256466, reverse strand
Promoter sequences: the transcription start is the capital letter

Genes in order:
1. plsB (b4041): glycerol-3-phosphate 1-O-acyltransferase

Transcription units:
- plsB, from promoter plsBp1 (sigma24), start -132 from plsB, sequence atccagtggtattattggccattgaaagaacctttttacattatgagcgtcaatatcagtGtaccgttaaatccgatgatt. Weak evidence.
- plsB, from promoter plsBp2, start -36 from plsB, sequence ccgcgcgaaacatgagcggataccacagaatttcccatgactttctgctatccttgccgcGcatttgcattattaaccaga. Weak evidence.
